choline/ethanolamine kinase
KEGG ortholog K14156
Symbol: CHK
EC: 2.7.1.32, 2.7.1.82

Reactions catalysed:
  ATP + Choline <=> ADP + Choline phosphate (R01021)
  ATP + Ethanolamine <=> ADP + Ethanolamine phosphate (R01468)

Pathways:
  Glycerophospholipid metabolism (map00564)
  Metabolic pathways (map01100)
  Choline metabolism in cancer (map05231)

Modules:
  Phosphatidylcholine (PC) biosynthesis, choline => PC (M00090)
  Phosphatidylethanolamine (PE) biosynthesis, ethanolamine => PE (M00092)

Diseases:
  Congenital muscular dystrophies (CMD/MDC) (H00590)
  Neurodevelopmental disorder with microcephaly (H02461)

Functional classification:
  Enzymes > 2. Transferases > 2.7  Transferring phosphorus-containing groups > 2.7.1  Phosphotransferases with an alcohol group as acceptor > 2.7.1.32  choline kinase
  Enzymes > 2. Transferases > 2.7  Transferring phosphorus-containing groups > 2.7.1  Phosphotransferases with an alcohol group as acceptor > 2.7.1.82  ethanolamine kinase

Genes in model organisms:
  Homo sapiens (human): CHKA, CHKB
  Mus musculus (house mouse): Chkb, Chka
  Drosophila melanogaster (fruit fly): CG2201
  Caenorhabditis elegans (nematode): ckb-3, ckb-1, ckb-2, cka-2
  Arabidopsis thaliana (thale cress): CK1, AT1G74320, AT4G09760
  Rattus norvegicus (rat): Chka, Chkb
  Danio rerio (zebrafish): chka, chkb
  Oryza sativa japonica (Japanese rice): 4325332, 4325586, 9268113

Cross-references:
  GO: 0004103 0004305

References:
  Gee P and Kent C. Multiple isoforms of choline kinase from Caenorhabditis elegans: cloning, expression, purification, and characterization. Biochim Biophys Acta 1648:33-42 (2003) doi:10.1016/s1570-9639(03)00106-7
  Gallego-Ortega D et al. Differential role of human choline kinase alpha and beta enzymes in lipid metabolism: implications in cancer onset and treatment. PLoS One 4:e7819 (2009) doi:10.1371/journal.pone.0007819
